fumigaclavine A (cpd23355) in ModelSEED biochemistry

formula C18H23N2O2, charge 1, mass 298.0; SMILES CC(=O)O[C@@H]1C2c3cccc4[nH]cc(c34)C[C@H]2[NH+](C)C[C@H]1C; InChIKey GJSSYQDXZLZOLR-VYNPUPGOSA-O

Synonyms: isofumigaclavine A

MetaCyc CPD-12329

Formed in:
- Acetyl-CoA + fumigaclavine B <=> CoA + fumigaclavine A (rxn21730)
Consumed in:
- DMAPP + fumigaclavine A <=> PPi + fumigaclavine C (rxn21731)